PPP1R14B
Organism: Homo sapiens

Complexes listed under this subunit:
- HT_DM_Cluster331: NSUN2, PPP1R14C, PPP1R14A, PPP1R14B, PPP1R14D [Compleat; PMID 22036573]